CCL11
Type: protein
Organism: Homo sapiens
Identifier: P51671
Protein name: Eotaxin

Targets:
1. CCL11 up-regulates CCR3 by binding. PMID 24702154
2. CCL11 up-regulates the activity of CCR3 by binding. PMID 10706854